Relations of Homo sapiens GUCA2B in Comparative Toxicogenomics Database, through Pathway Commons
Pathway Commons computed the links between genes from records about chemicals. Many just mean that two genes share a chemical or a treatment in the cited papers.

GUCA2B has its expression controlled by INS [PMID 28628672].
GUCA2B is affected by 3-isobutyl-1-methyl-7H-xanthine [PMID 28628672]; 4,4'-sulfonyldiphenol [PMID 28628672]; CGP 52608 [PMID 28238834]; benzo[a]pyrene [PMID 27901495]; bisphenol A [PMID 28628672]; cyclosporin A [PMID 27989131]; dexamethasone [PMID 28628672]; indometacin [PMID 28628672].
GUCA2B is in a complex with RORA.